MNXR203001: reaction in the MetaNetX namespace

Reaction: 3 PMF (MNXM01) [side 1] + citrate (MNXM1107752) [side 1] = 3 PMF (MNXM01) [side 2] + citrate (MNXM1107752) [side 2]
Mass and charge balanced. Transport between compartments.
Compounds:
- PMF (MNXM01; mnx:PMF), H, charge 1, SMILES [H+]
- citrate (MNXM1107752; chebi:16947), C6H5O7, charge -3, SMILES O=C([O-])CC(O)(CC(=O)[O-])C(=O)[O-]

The same reaction in each source database:
- Rhea 79307: citrate(in) + 3 H(+)(in) = citrate(out) + 3 H(+)(out)
